N-(1,3-dimethylbutyl)-N'-phenyl-p-phenylenediamine quinone
Oncorhynchus kisutch, Comparative Toxicogenomics Database, MeSH C000729973

N-(1,3-dimethylbutyl)-N'-phenyl-p-phenylenediamine quinone affects the expression of mRNA:
- ACER2, AHR, ANK2, ANO1, ANXA5, ARF6, ARHGAP17, ARHGAP33, ARHGAP4, ARHGAP6, ARHGEF40, ARPP21, ATXN1, AUTS2, BCLAF3, BTN1A1, C3, CADM2, CASP7, CASP8, CAV2, CDK13, CGN, CLDN4, CPEB2, CPEB4, CPLX3, CREBZF, DCK, DMD, DOK2, DSC2, DSE, EAF1, ECM1, EIF4G1, ENG, EPO, ERRFI1, EXOC1, EXOC4, F13B, F9, FBN1, FBN2, FEZ2, GAD1, GFAP, GIGYF2, GRIP1, HDAC7, HMCN1, IFI44, IL17RC, IL1B, IL1R2, IRF6, IRF8, JPH3, KNG1, KRTAP5-11, LAMA3, LDLR, LGALS9, LIMK1, MAP2, MAPRE3, MARF1, MIDN, MPRIP, MVP, MYBPC2, MYPOP, MZF1, N4BP2, NAV2, NCOA7, NOL4, ODC1, OMG, PCDH17, PDGFRB, PEAR1, PFN1, PIGR, PLEC, PLIN2, PLPP3, PNRC2, PRLR, PSCA, RAD51AP1, RAMP1, REXO5, RGS21, RGS3, RIMBP2, RNF122, RNF227, RTKN, SDC4, SEPTIN7, SERINC1, SESN3, SF1, SH3BP5, SHBG, SLC26A6, SMIM22, SNX13, SNX24, SNX6, SOCS3, SPAG1, SVIL, SYT7, TBC1D10B, TBC1D17, TCF12, TCHH, TFPI2, TLN2, TMEM119, TMEM178B, TMEM196, TMEM198, TMEM47, TNS2, TNS3, TNS4, TPP2, TRIL, TSPAN4, UBAP2, UBE2D2, UBE2Q2, USH2A, VAMP5, VEGFC, XPO1, ZNF239, ZNF250, ZNF263, ZNF385A, ZNF436, ZNF501, ZNF518A, ZNF587, ZNF638, ZNF850 (PMID 37467138)
- ZNF879 (PMID 37467138)

Effects on cell and tissue processes:
- N-(1,3-dimethylbutyl)-N'-phenyl-p-phenylenediamine quinone results in decreased developmental growth (PMID 37467138)
- N-(1,3-dimethylbutyl)-N'-phenyl-p-phenylenediamine quinone results in decreased multicellular organism development (PMID 37467138)
- N-(1,3-dimethylbutyl)-N'-phenyl-p-phenylenediamine quinone affects regulation of gene expression (PMID 37467138)
